Phenolsulfonphthalein
Mus musculus, Comparative Toxicogenomics Database, MeSH D010637

Interactions in context:
- Phenolsulfonphthalein inhibits the reaction [P2RX7 protein results in increased uptake of YO-PRO 1] (PMID 18942742)

Effects on cell and tissue processes:
- Phenolsulfonphthalein affects xenobiotic transport, in Astrocytes, Cells, Cultured (PMID 18942742)
- [Phenolsulfonphthalein affects xenobiotic transport] which results in decreased uptake of Propidium, in Astrocytes, Cells, Cultured (PMID 18942742)
- [Phenolsulfonphthalein affects xenobiotic transport] which results in decreased uptake of YO-PRO 1, in Astrocytes, Cells, Cultured (PMID 18942742)
